Caption: Selected examples of gene assembly leading to novel carotenoids in E. coli. Combining enzymes from different source organisms can lead to rare or novel carotenoids. In some cases, such as with CrtC and CrtD (, ), new pathway branches can be uncovered by replacing an enzyme with its counterpart from a different organism (). Carotenoids in boxes had not been previously identified in biological material or chemically synthesized. Enzyme abbreviations: Al-1, phytoene desaturase from Neurospora crassa (five-step); CrtC, neurosporene 1,2-hydratase; CrtD, 1-OH-neurosporene 3,4-desaturase; CrtIEu, phytoene desaturase from Erwinia uredovora (four-step); CrtIRc, phytoene desaturase from Rhodobacter capsulatus (three-step); CrtW, β,β-carotene 4,(4′)-ketolase; CrtX, zeaxanthin glycosylase; CrtY, lycopene β-cyclase; CrtZ, β,β-carotene 3,(3′)-hydroxylase. Other enzyme subscripts: Aa, “Agrobacterium aurantiacum” (current designation, Paracoccus sp. strain MBIC1143); Eu, Erwinia uredovora (current approved name, Pantoea ananatis); Rg, Rubrivivax gelatinosus; Rs, Rhodobacter sphaeroides. Natural pathways leading to the synthesis of demethylspheroidene and β,β-carotene are shaded. The dotted arrow represents trace enzymatic conversion, and the crossed-out arrow denotes undetectable enzymatic conversion. References to original publications describing the biosynthesis of various compounds are given in brackets beside compound names.
Paper: Diversifying Carotenoid Biosynthetic Pathways by Directed Evolution. Daisuke Umeno, et al. Microbiol Mol Biol Rev. 2005 Mar;69(1):51-78. PMC1082795, F2
Pathway figure: Selected examples of gene assembly leading to novel carotenoids in E
